A drug

Properties:
Formula: C23H28N2O3S
Exact mass: 412.1821
Mol weight: 412.55

Efficacy:
Antiasthmatic, Leukotriene receptor antagonist

Targets:
CYSLTR1

Pathways of the targets:
Neuroactive ligand-receptor interaction (hsa04080)

Class:
Anti-allergic agent
DG01541  Cysteinyl leukotriene receptor antagonist

This drug is Cinalukast (USAN/INN).
KEGG drug D02846

Classification:
Drug groups > Anti-allergic agent > DG01541  Cysteinyl leukotriene receptor antagonist
Target-based classification of drugs > G Protein-coupled receptors > Rhodopsin family > Cysteinyl leukotriene > CYSLTR1

Cross-references:
CAS: 128312-51-6
PubChem: 17397003
LigandBox: D02846
